L-arginine degradation via AST pathway in Escherichia coli (strain K12 / MC4100 / BW2952)

Class: Amino-acid degradation

Sub-pathway: L-glutamate and succinate from L-arginine
Step 1 of 5: Arginine N-succinyltransferase, gene astA (BWG_1560), UniProt C4ZZA3, EC 2.3.1.109
  succinyl-CoA + L-arginine = N(2)-succinyl-L-arginine + CoA + H(+) [RHEA:15185]
  Evidence for the pathway: by sequence model
Step 2 of 5: N-succinylarginine dihydrolase, gene astB (BWG_1558), UniProt C4ZZA1, EC 3.5.3.23
  N(2)-succinyl-L-arginine + 2 H2O + 2 H(+) = N(2)-succinyl-L-ornithine + 2 NH4(+) + CO2 [RHEA:19533]
  Evidence for the pathway: by sequence model
Step 3 of 5: Succinylornithine transaminase, gene astC (BWG_1561), UniProt C4ZZA4, EC 2.6.1.81
  N(2)-succinyl-L-ornithine + 2-oxoglutarate = N-succinyl-L-glutamate 5-semialdehyde + L-glutamate [RHEA:16953]
  Cofactors: pyridoxal 5'-phosphate
  Function: Catalyzes the transamination of N(2)-succinylornithine and alpha-ketoglutarate into N(2)-succinylglutamate semialdehyde and glutamate. Can also act as an acetylornithine aminotransferase.
  Evidence for the pathway: by sequence model
Step 4 of 5: N-succinylglutamate 5-semialdehyde dehydrogenase, gene astD (BWG_1559), UniProt C4ZZA2, EC 1.2.1.71
  N-succinyl-L-glutamate 5-semialdehyde + NAD(+) + H2O = N-succinyl-L-glutamate + NADH + 2 H(+) [RHEA:10812]
  Function: Catalyzes the NAD-dependent reduction of succinylglutamate semialdehyde into succinylglutamate.
  Evidence for the pathway: by sequence model
Step 5 of 5: Succinylglutamate desuccinylase, gene astE (BWG_1557), UniProt C4ZZA0, EC 3.5.1.96
  N-succinyl-L-glutamate + H2O = L-glutamate + succinate [RHEA:15169]
  Cofactors: Zn(2+)
  Evidence for the pathway: by sequence model
